EC 4.2.3.134: 5-phosphonooxy-L-lysine phospho-lyase (BRENDA)
Reaction: (5R)-5-phosphonooxy-L-lysine + H2O = (S)-2-amino-6-oxohexanoate + NH3 + phosphate
Class: Lyases > Carbon-oxygen lyases > Acting on phosphates
Synonyms: 5-phosphohydroxy-L-lysine ammoniophospholyase, AGXT2L, AGXT2L2, phospho lyase, PHYKPL

Protein:
- Rattus norvegicus [Tsai 1974]
- PHYKPL (Q8IUZ5); Homo sapiens [Veiga-da-Cunha 2013]
- Ubac2 (Q8R1K1); Mus musculus [Veiga-da-Cunha 2012]

Substrates and products:
- (5R)-5-phosphohydroxy-L-lysine + H2O -> (S)-2-amino-6-oxohexanoate + NH3 + phosphate; Rattus norvegicus, Mus musculus [Tsai 1974, Veiga-da-Cunha 2012]
- phosphoallohydroxy-L-lysine + H2O -> ?; Rattus norvegicus [Tsai 1974]

Cofactors:
- pyridoxal 5'-phosphate; Rattus norvegicus, Mus musculus [Tsai 1974, Veiga-da-Cunha 2012]

Inhibitors (-):
- enzyme is inhibited by excess substrate; Mus musculus [Veiga-da-Cunha 2012]
- Borohydride (inhibits the holoenzyme but no effect on the apoenzyme); Rattus norvegicus [Tsai 1974]

KM:
- 0.0036 mM for (5R)-5-phosphohydroxy-L-lysine (pH 7.4, 37°C); Rattus norvegicus [Tsai 1974]
- 0.0105 mM for (5R)-5-phosphohydroxy-L-lysine (pH 7.4, 37°C); Rattus norvegicus [Tsai 1974]
- 0.0169 mM for (5R)-5-phosphohydroxy-L-lysine (pH 7.4, 30°C, Vmax: 256 nmol/min/mg); Mus musculus [Veiga-da-Cunha 2012]

Localisation:
- cytosol; Mus musculus [Veiga-da-Cunha 2012]

Source tissue:
- fibroblast; Homo sapiens [Veiga-da-Cunha 2013]
- kidney (cDNA); Mus musculus [Veiga-da-Cunha 2012]
- liver; Rattus norvegicus [Tsai 1974]

Variants:
- E437V (recombinant protein is very largely insoluble); Homo sapiens [Veiga-da-Cunha 2013]
- G240R (recombinant protein is very largely insoluble); Homo sapiens [Veiga-da-Cunha 2013]

Molecular weight:
- 140000 Da (gel filtration); Rattus norvegicus [Tsai 1974]
- 51000 Da (SDS-PAGE); Mus musculus [Veiga-da-Cunha 2012]

pH optimum:
- 7.4 (assay at); Mus musculus [Veiga-da-Cunha 2012]

Temperature optimum:
- 30 °C (assay at); Mus musculus [Veiga-da-Cunha 2012]

Cloning:
- expressed in Escherichia coli as a His-tagged fusion protein; Mus musculus [Veiga-da-Cunha 2012]
- expression in Escherichia coli and HK293T cell; Homo sapiens [Veiga-da-Cunha 2013]

Application:
- medicine (phosphohydroxylysinuria results from mutations in the AGXT2L2 gene, encoding phosphohydroxylysine phospholyase, and the resulting lack of activity o the enzyme. Mutants Gly240Arg and Glu437Val isolated from a patient are largely insoluble. The diversity of the clinical symptoms described in three patients with phosphohydroxylysinuria indicates that this is most likely not a neurometabolic disease); Homo sapiens [Veiga-da-Cunha 2013]

Names used:
- AGXT2L2; Mus musculus, Homo sapiens [Veiga-da-Cunha 2012, Veiga-da-Cunha 2013]
- phospho lyase; Rattus norvegicus [Tsai 1974]
- PHYKPL; Homo sapiens [Veiga-da-Cunha 2013]

References:
[Tsai 1974] Tsai, C.; Henderson, L. Degradation of O phosphohydroxylysine by rat liver. Purification of the phospho lyase (1974), J. Biol. Chem., 249, 5784-5789.
[Veiga-da-Cunha 2012] Veiga-da-Cunha, M.; Hadi, F.; Balligand, T.; Stroobant, V.; Van Schaftingen, E. Molecular identification of hydroxylysine kinase and of ammoniophospholyases acting on 5-phosphohydroxy-L-lysine and phosphoethanolamine (2012), J. Biol. Chem., 287, 7246-7255.
[Veiga-da-Cunha 2013] Veiga-da-Cunha, M.; Verhoeven-Duif, N.M.; de Koning, T.J.; Duran, M.; Dorland, B.; Van Schaftingen, E. Mutations in the AGXT2L2 gene cause phosphohydroxylysinuria (2013), J. Inherit. Metab. Dis., 36, 961-966.